A biosynthetic gene cluster
Organism: Streptococcus agalactiae (NCBI taxon 1311)
Biosynthetic class: saccharide
Locus: AF363057.1
Annotation: completeness unknown, quality questionable.

Genes, in cluster order
- cpsD (AAL56374.1; 44 aa, + strand): CpsD
- cpsE (AAL56375.1; 391 aa, + strand): CpsE. predicted role: biosynthetic, additional; domains Bac_transf
- cpsF (AAL56376.1; 149 aa, + strand): CpsF
- cpsG (AAL56377.1; 160 aa, + strand): CpsG. predicted role: biosynthetic, additional; domains Glyco_tran_28_C
- cpsH (AAL56378.1; 379 aa, + strand): CpsH. predicted role: biosynthetic, additional; domains Wzy_C
- cpsI (AAL56379.1; 324 aa, + strand): CpsI. predicted role: biosynthetic, additional; domains Glycos_transf_2
- cpsJ (AAL56380.1; 52 aa, + strand): CpsJ. predicted role: biosynthetic, additional; domains Glycos_transf_2

References: PMID 11773119

This cluster makes capsular polysaccharide (MIBiG BGC0000746).

Compounds
- capsular polysaccharide: C49H82N2O39, 1322.4495 Da; SMILES CC(=O)N[C@@H]1[C@H](C[C@@](O[C@H]1[C@@H]([C@@H](CO)O)O)(C(=O)O)O[C@H]2[C@H]([C@H](O[C@H]([C@@H]2O)O[C@@H]3[C@H](O[C@@H]([C@@H]([C@H]3O)NC(=O)C)OC[C@@H]4[C@H]([C@@H]([C@H]([C@H](O4)O[C@H]5[C@H](O[C@H]([C@@H]([C@H]5O[C@H]6[C@@H]([C@H]([C@@H]([C@H](O6)CO)O)O)O)O)O[C@@H]7[C@H](O[C@H]([C@@H]([C@H]7O)O)O)CO)CO)O)O)O)CO)CO)O)O; database ids pubchem:3083207